B4GALNT2, beta-1,4-N-acetyl-galactosaminyl transferase 2 (Homo sapiens)

Lipid-related gene in the LIPID MAPS Proteome Database (LMP001966). Gene ID 124872. UniProt Q8NHY0.

Synonyms: B4GALT; GALGT2
Map Location: 17q21.32
EC Number: 2.4.1.-
Summary: B4GALNT2 catalyzes the last step in the biosynthesis of the human Sd(a) antigen through the addition of an N-acetylgalactosamine residue via a beta-1,4 linkage to a subterminal galactose residue substituted with an alpha-2,3-linked sialic acid. B4GALNT2 also catalyzes the last step in the biosynthesis of the Cad antigen (Montiel et al., 2003 [PubMed 12678917]).[supplied by OMIM, Mar 2008]
Function: Involved in the synthesis of the Sd(a) antigen (Sia- alpha2,3-[GalNAc-beta1,4]Gal-beta1,4-GlcNAc), a carbohydrate determinant expressed on erythrocytes, the colonic mucosa and other tissues. Transfers a beta-1,4-linked GalNAc to the galactose residue of an alpha-2,3-sialylated chain.
Pathway: Protein modification; protein glycosylation.
Similarity: Belongs to the glycosyltransferase 2 family.
Subcellular Location: Golgi apparatus membrane ; Single-pass type II membrane protein .
Tissue Specificity: Widely expressed. Highly expressed in colon and to a lesser extent in kidney, stomach, ileum and rectum.
GO function: acetylgalactosaminyltransferase activity (IDA)
GO process: lipid glycosylation (IEA); negative regulation of cell-cell adhesion (IDA); protein glycosylation (IEA); UDP-N-acetylgalactosamine metabolic process (IDA); UDP-N-acetylglucosamine metabolic process (IEA)
GO component: integral component of Golgi membrane (IEA); integral component of membrane (NAS)
Domains: Ganglioside GM2 synthase; Glycosyltransferase 2-like; Nucleotide-diphospho-sugar transferases